Organism: Gluconobacter oxydans (strain 621H) (Gluconobacter suboxydans)

Sub-pathway: precorrin-2 from uroporphyrinogen III
Step 1 of 1: Siroheme synthase, gene cysG (GOX2065), UniProt Q5FP95, EC 2.1.1.107, 1.3.1.76, 4.99.1.4
  uroporphyrinogen III + 2 S-adenosyl-L-methionine = precorrin-2 + 2 S-adenosyl-L-homocysteine + H(+) [RHEA:32459]
  precorrin-2 + NAD(+) = sirohydrochlorin + NADH + 2 H(+) [RHEA:15613]
  siroheme + 2 H(+) = sirohydrochlorin + Fe(2+) [RHEA:24360]
  Evidence for the pathway: by sequence model

Sub-pathway: sirohydrochlorin from precorrin-2
Step 1 of 1: Siroheme synthase, gene cysG (GOX2065), UniProt Q5FP95, EC 2.1.1.107, 1.3.1.76, 4.99.1.4
  uroporphyrinogen III + 2 S-adenosyl-L-methionine = precorrin-2 + 2 S-adenosyl-L-homocysteine + H(+) [RHEA:32459]
  precorrin-2 + NAD(+) = sirohydrochlorin + NADH + 2 H(+) [RHEA:15613]
  siroheme + 2 H(+) = sirohydrochlorin + Fe(2+) [RHEA:24360]
  Evidence for the pathway: by sequence model

Sub-pathway: siroheme from sirohydrochlorin
Step 1 of 1: Siroheme synthase, gene cysG (GOX2065), UniProt Q5FP95, EC 2.1.1.107, 1.3.1.76, 4.99.1.4
  uroporphyrinogen III + 2 S-adenosyl-L-methionine = precorrin-2 + 2 S-adenosyl-L-homocysteine + H(+) [RHEA:32459]
  precorrin-2 + NAD(+) = sirohydrochlorin + NADH + 2 H(+) [RHEA:15613]
  siroheme + 2 H(+) = sirohydrochlorin + Fe(2+) [RHEA:24360]
  Evidence for the pathway: by sequence model

Pathway: siroheme biosynthesis (porphyrin-containing compound metabolism) in Gluconobacter oxydans (strain 621H) (Gluconobacter suboxydans).
